Troleandomycin
Poeciliopsis lucida, Comparative Toxicogenomics Database, MeSH D014217

Troleandomycin results in increased expression of mRNA:
- ABCC2 (PMID 23064032)

Troleandomycin results in decreased activity of protein:
- CYP1A (PMID 23064032)

Troleandomycin results in increased activity of protein:
- CYP1A (PMID 23064032)
